Pathway figure: Zebrafish: A Suitable Tool for the Study of Cell Signaling in Bone
Paper: Zebrafish: A Suitable Tool for the Study of Cell Signaling in Bone. Maria Teresa Valenti, et al. Cells. 2020 Aug;9(8):1911. PMC7465296, Figure 1
Automatic matches of the figure's words to Homo sapiens gene names (unchecked): SP7, TNFRSF11B, TNFSF11, TNFRSF11A

Caption: Zebrafish is a suitable tool for the study of cell signaling in bone, starting from the bone formation mechanism which recapitulates mammals molecular pattern involving orthologous genes runx2a/runx2b, osterix (osx) and downstream genes coding for bone matrix proteins (e.g., osteonectin (osn), osteopontin and collagens), (1). Mammalian bone homeostasis and remodeling processes are recapitulated in zebrafish, since they involve the same molecular pathway: high levels of RANKL produced by osteoblast (ob) bind to RANK receptor on preosteoclasts inducing osteoclast (oc) maturation and consequent bone reabsorption. Osteoprotegerin (OPG) inhibits RANKL–RANK binding by acting as decoy receptor allowing osteocyte maturation and thus bone formation (2). Notably, a very peculiar characteristic in zebrafish is the ability to regenerate entirely functional appendages after injury, such as the caudal fin after cut (3). Regeneration is accomplished by dedifferentiating mature osteoblasts into precursors and resetting the bone formation signaling pattern made of sequential activation of runx2, osx, and genes coding for bone matrix proteins. Zebrafish also grants feasible genetic manipulation and investigations in the adult stage at bearable costs. This is a valuable advantage since some human degenerative skeletal disorders are phenotypically evident in adults. Zebrafish mutants for human bone disorders can be generated at ease and furthermore studied also in the homozygous condition, which may result lethal in the mammalian orthologs (4). In this way, it is possible to investigate gene functions that cannot be addressed otherwise and also to test possible pharmacological treatments both in the adult and larval stages in a high number of individuals (5). Created with BioRender.com.
